One subsystem of Published model iRS1563, a genome-scale metabolic model of Zea mays: 10 reactions and 18 genes.
The model file names no subsystems; reactions are grouped by the subsystem or pathway that their identifiers have in BiGG, VMH, KEGG or MetaCyc, so a group may be only a fragment of its pathway.

reaction | equation | compartment | EC | gene rule | PMID
1-acylglycerol acylhydrolase | H2O + 1-Acylglycerol <=> H+ + Glycerol + Fatty acid | cytoplasm | - | (LOC100383438 and LOC103641531) or LOC100279491 | -
ATP:glycerol 3-phosphotransferase | ATP + Glycerol => ADP + 2 H+ + sn-Glycerol 3-phosphate | cytoplasm | - | - | -
Glycerol acylhydrolase | 16 Glycerol + 33 Fatty acid => 33 H+ + 19 Triacylglycerol | cytoplasm | - | GRMZM2G454425 | -
Triacylglycerol acylhydrolase | H2O + Triacylglycerol => H+ + Fatty acid + 1,2-Diacyl-sn-glycerol | cytoplasm | - | LOC100283445 | -
UDPgalactose:1,2-diacylglycerol 3-beta-D-galactosyltransferase | UDP-D-galactose + 1,2-Diacyl-sn-glycerol => UDP + H+ + 1,2-Diacyl-3-beta-D-galactosyl-sn-glycerol | cytoplasm | - | LOC100273985 | -
rxn06700 | UDP-D-galactose + 1,2-Diacyl-3-beta-D-galactosyl-sn-glycerol <=> UDP + H+ + Digalactosyl-diacylglycerol | cytoplasm | - | GRMZM2G062029 or (GRMZM2G062029 and GRMZM2G062029) | -
UDP-sulfoquinovose:diacylglycerol alpha-D-sulfoquinovosyltransferase | 1,2-Diacyl-sn-glycerol + UDP-6-sulfoquinovose => UDP + H+ + Sulfoquinovosyldiacylglycerol | cytoplasm | - | (LOC100272834 and LOC732791) and (LOC100282233 and LOC100284103) | -
D-Glyceraldehyde:NAD+ oxidoreductase | H2O + NAD+ + D-Glyceraldehyde <=> NADH + 2 H+ + D-Glycerate | cytoplasm | - | GRMZM2G062029 or (GRMZM2G062029 and GRMZM2G062029) | -
acyl-CoA:1-acyl-sn-glycerol-3-phosphate 2-O-acyltransferase | Acyl-CoA + 1-Acyl-sn-glycerol 3-phosphate => CoA + Phosphatidate | cytoplasm | - | LOC100279709 or LOC100283446 or LOC100284053 or AC198353.5_FG004 or LOC100274531 or LOC100273522 or LOC100283446 | -
Diglucosyl diacylglycerol synthase | UDP-glucose + 3-D-Glucosyl-1,2-diacylglycerol => UDP + H+ + Diglucosyl-diacylglycerol | cytoplasm | - | LOC542686 | -

Genes: GRMZM2G454425, LOC100383438, LOC103641531, LOC100279491, GRMZM2G062029, LOC100279709, LOC100283446, LOC100284053, AC198353.5_FG004, LOC100274531, LOC100273522, LOC100283445, LOC100273985, LOC542686, LOC100272834, LOC732791, LOC100282233, LOC100284103

Subsystem: Glycerolipid metabolism